S-methyl-5-thio-α-D-ribose 1-phosphate degradation I

Organism: Arabidopsis thaliana
Source: AraCyc PMN 17

Identifier: PWY-4361
Pathway class: S-methyl-5-thio-α-D-ribose 1-phosphate degradation
Part of: L-methionine salvage cycle II (plants); L-methionine salvage cycle I (bacteria and plants)
Linked pathways: L-methionine -> S-adenosyl-L-methionine biosynthesis
References: PMID 19946895, 3906034, 24837359, 17352497, 7852397, 11371200

Summary:
Supporting evidence for this pathway in Arabidopsis thaliana col: This pathway is on the list of Ubiquitous Plant Pathways (UPP) that was generated for the COMET project, which includes pathways that are thought to be present in all or most land plants. All UPP pathways are automatically imported into databases regardless of Pathologic predictions. Summary from MetaCyc: General Background The biosynthesis of several important metabolites involves the consumption of L-methionine through the utilization of S-adenosyl-L-methionine (SAM), in a reaction that releases S-methyl-5'-thioadenosine (MTA). These metabilites include polyamines (see spermine biosynthesis, spermidine biosynthesis I and aminopropylcadaverine biosynthesis), ethene (see ethene biosynthesis I (plants)), and bacterial auto-inducers (see autoinducer AI-1 biosynthesis). MTA is a strong inhibitor of polyamine biosynthesis and transmethylation reactions, and its concentration is tightly regulated. Several pathways that recycle MTA back to L-methionine have been described. The pathway shown here, also known as the universal methionine salvage pathway, is present with some variations in almost all eukaryotes and some bacteria [PMID 19946895]. It has been partially characterized from a number of organisms, including bacteria [PMID 8227039, 7852397, 8694776, 9880484, 11371200], plants, yeast [PMID 3906034], protozoal parasites [PMID 8585735, 11443076] and rat [PMID 7007366, 7068632, 7852397]. The pathway was best studied in the Gram-negative bacterium Klebsiella pneumoniae. A limiting factor to the distribution of this pathway is that it contains an oxygen-requiring step (EC 1.13.11.54), and is thus present only in aerobic organisms. Alternative pathways exist in anaerobic organisms and are described in S-methyl-5-thio-α-D-ribose 1-phosphate degradation II and S-methyl-5-thio-α-D-ribose 1-phosphate degradation III. While most of the pathway is conserved among the different organisms that possess it, several variants exist that differ in the initial steps of the pathway, between S-methyl-5'-thioadenosine (MTA) and S-methyl-5-thio-D-ribulose 1-phosphate (MTRP). These variants, describing bacteria and plants, higher eukaryotes, and protozoa, are described by several pathways under S-methyl-5'-thioadenosine Degradation. The metabolic differences in the early steps of the methionine salvage pathway are being exploited for developing new drugs targeted against pathogenic microorganisms that utilize the MTA nucleosidase-MTR kinase pathway [PMID 2854458, 2153115, 1929327]. About This Pathway This pathway describes the conserved part of the methionine salvage cycle, starting with S-methyl-5-thio-α-D-ribose 1-phosphate. In 6 steps, comprising an isomerase, a dehydratase, an enolase, a phosphatase, an oxygenase, and a transaminase, S-methyl-5-thio-α-D-ribose 1-phosphate is converted to L-methionine [PMID 19946895]. The last enzyme, a glutamine-dependent transaminase, produces the byproduct 2-oxoglutaramate, which is believed to be toxic. Thus an additional enzyme, an ω-amidase that converts the latter to 2-oxoglutarate, is also considered a part of the pathway [PMID 24837359]. A few notes of interest about the enzymes of this pathway At least in some strains, such as Bacillus subtilis, EC 5.3.2.5, is a member of the RubisCO protein family [PMID 17352497]. The reaction catalyzed by EC 1.13.11.54, can occur non-enzymatically in the presence of air [PMID 7852397]. It is yet unknown whether the non-enzymatic reaction occurs in vivo [PMID 7852397]. If the enzyme that usually catalyzes EC 1.13.11.54 binds a Ni2+ instead of Fe2+, it catalyzes a different reaction (EC 1.13.11.53), forming a shunt of the methionine salvage pathway (see 3-methylthiopropanoate biosynthesis) [PMID 11371200, 9880484, 7852397]. The purpose of this off-pathway reaction is yet unknown; it may, however, provide a mechanism for regulating L-methionine levels in vivo [PMID 11371200]. In some organisms the reactions catalyzed by EC 5.3.2.5 and EC 3.1.3.87 are catalyzed by a single enzyme, EC 3.1.3.77 (MtnC).

Reactions in order:
1. S-methyl-5-thio-α-D-ribose 1-phosphate <=> S-methyl-5-thio-D-ribulose 1-phosphate (EC 5.3.1.23; 5.3.1.23-RXN)
   enzyme: 5-methylthioribose-1-phosphate isomerase, encoded by AT2G05830; evidence: PMID 21540433. Note: The MTI1 enzyme in Arabidopsis thaliana col participates in methioine recycling and salvage pathways. Like other enzymes that catalyze this isomerization reaction, MTI1 was originally predicted to be a eukaryotic translation initiation factor eIF-2B family protein. But, functional complementation of a yeast strain deficient in 5-methylthioribose-1-phosphate isomerase actvity demonstrates that MTI1 is capable of catalyzing this reaction (5.3.1.23) [PMID 21540433].
2. S-methyl-5-thio-D-ribulose 1-phosphate => 5-(methylsulfanyl)-2,3-dioxopentyl 1-phosphate + H2O (EC 4.2.1.109; R145-RXN)
   enzyme: 5-methylthioribulose-1-phosphate dehydratase, encoded by AT5G53850; evidence: PMID 21540433. Note: DEP1 is a multifunctional enzyme in Arabidopsis thaliana col. Based on functional complementation experiments, it appears to carry out three separate reactions that are catalyzed by a total of two or three individual proteins in other species [PMID 21540433]. This is supported by sequence analyses that show that the N-terminal portion of the protein has similarity to known methylthioribulose-1-phosphate dehydratases (4.2.1.109) whereas the C-terminal portion of DPE1 resembles the enolase/phosphatases (5.3.2.5 / 3.1.3.87) identified in other species [PMID 21540433].
3. 5-(methylsulfanyl)-2,3-dioxopentyl 1-phosphate => H+ + 2-hydroxy-5-(methylsulfanyl)-3-oxopent-1-enyl 1-phosphate (EC 5.3.2.5; R82-RXN)
   enzyme: 2,3-diketo-5-methylthio-1-phosphopentane enolase, encoded by AT5G53850; evidence: PMID 21540433. Note: DEP1 is a multifunctional enzyme in Arabidopsis thaliana col. Based on functional complementation experiments, it appears to carry out three separate reactions that are catalyzed by a total of two or three individual proteins in other species [PMID 21540433]. This is supported by sequence analyses that show that the N-terminal portion of the protein has similarity to known methylthioribulose-1-phosphate dehydratases (4.2.1.109) whereas the C-terminal portion of DPE1 resembles the enolase/phosphatases (5.3.2.5 / 3.1.3.87) identified in other species [PMID 21540433].
4. 2-hydroxy-5-(methylsulfanyl)-3-oxopent-1-enyl 1-phosphate + H2O => 1,2-dihydroxy-5-(methylsulfanyl)pent-1-en-3-one + phosphate (EC 3.1.3.87; R83-RXN)
   enzyme: 2-hydroxy-3-keto-5-methylthio-phosphopentene phosphatase, encoded by AT5G53850; evidence: PMID 21540433. Note: DEP1 is a multifunctional enzyme in Arabidopsis thaliana col. Based on functional complementation experiments, it appears to carry out three separate reactions that are catalyzed by a total of two or three individual proteins in other species [PMID 21540433]. This is supported by sequence analyses that show that the N-terminal portion of the protein has similarity to known methylthioribulose-1-phosphate dehydratases (4.2.1.109) whereas the C-terminal portion of DPE1 resembles the enolase/phosphatases (5.3.2.5 / 3.1.3.87) identified in other species [PMID 21540433].
5. 1,2-dihydroxy-5-(methylsulfanyl)pent-1-en-3-one + dioxygen => H+ + 4-(methylsulfanyl)-2-oxobutanoate + formate (EC 1.13.11.54; R147-RXN)
   enzyme: 1,2-dihydroxy-3-keto-5-methylthiopentene dioxygenase 4, encoded by AT5G43850
   enzyme: 1,2-dihydroxy-3-keto-5-methylthiopentene dioxygenase 2, encoded by AT4G14716
   enzyme: 1,2-dihydroxy-3-keto-5-methylthiopentene dioxygenase 3, encoded by AT4G14710
   enzyme: acireductone dioxygenase (Fe(2+)-requiring), encoded by AT2G26400
6. L-glutamine + 4-(methylsulfanyl)-2-oxobutanoate <=> 2-oxoglutaramate + L-methionine (EC 2.6.1.117; RXN-15650)
   enzyme: L-glutamine--4-(methylsulfanyl)-2-oxobutanoate aminotransferase, encoded by AT1G80360, AT1G77670
7. 2-oxoglutaramate + H2O => 2-oxoglutarate + ammonium (EC 3.5.1.3, 3.5.1.111; RXN-13072)
   no enzyme is linked to this step in the database

Genes (12): AT2G05830, AT5G53850, ARD4, ARD1, ATARD2, ARD3, AT1G80360, AT1G77670, BCAT3, AT1G50110, BCAT7, BCAT4
